Curated chemical-gene interactions, Comparative Toxicogenomics Database
Organism: Caenorhabditis elegans

The compound affects the activity of protein:
- dbt-1 (PMID 30958264)

Interactions in context:
- DBT-1 protein affects the susceptibility to the compound (PMID 30958264)

Effects on cell and tissue processes:
- the compound results in decreased multicellular organism reproduction (PMID 30958264)
- the compound affects nematode larval development (PMID 30958264)

Compound: Arsenic Trioxide (MeSH D000077237)
